Weinstein_1995_NHE3 (CellML model, repository biosimulations/biosimulations-physiome)

Publication: PMID 7658195

Na/H antiporter ion transport kidney proximal tubule renal

Component concentrations
  values: Na_ext = 0.1 mM, Na_int = 0 mM, H_ext = 0.0002512 mM, H_int = 0.001 mM, NH4_ext = 1 mM, NH4_int = 0 mM
  d(NH4_ext)/dtime = 39
Component fluxes
  plot = (-1) / (J_NHE3_Na / J_NHE3_Na_Max)